Organism: Xanthomonas campestris pv. campestris (strain ATCC 33913 / DSM 3586 / NCPPB 528 / LMG 568 / P 25)

Sub-pathway: sulfite from sulfate
Step 1 of 3: Sulfate adenylyltransferase subunit 2, gene cysD (XCC3172), UniProt Q8P610, EC 2.7.7.4
  sulfate + ATP + H(+) = adenosine 5'-phosphosulfate + diphosphate [RHEA:18133]
  Evidence for the pathway: by sequence model
Step 3 of 3: Phosphoadenosine 5'-phosphosulfate reductase, gene cysH (XCC3175), UniProt Q8P607, EC 1.8.4.8
  [thioredoxin]-disulfide + sulfite + adenosine 3',5'-bisphosphate + 2 H(+) = [thioredoxin]-dithiol + 3'-phosphoadenylyl sulfate [RHEA:11724]
  Location: Cytoplasm
  Evidence for the pathway: by sequence model

Sub-pathway: hydrogen sulfide from sulfite (NADPH route)
Step 1 of 1: Sulfite reductase [NADPH] hemoprotein beta-component, gene cysI (XCC3174), UniProt Q8P608, EC 1.8.1.2
  hydrogen sulfide + 3 NADP(+) + 3 H2O = sulfite + 3 NADPH + 4 H(+) [RHEA:13801]
  Cofactors: siroheme, [4Fe-4S] cluster
  Function: Component of the sulfite reductase complex that catalyzes the 6-electron reduction of sulfite to sulfide. This is one of several activities required for the biosynthesis of L-cysteine from sulfate.
  Evidence for the pathway: by sequence model

Pathway: hydrogen sulfide biosynthesis (sulfur metabolism) in Xanthomonas campestris pv. campestris (strain ATCC 33913 / DSM 3586 / NCPPB 528 / LMG 568 / P 25).
